# Ethanolamine-phosphate cytidylyltransferase (gene PCYT2, UniProt Q5EA75, BMDBP00392) (part 4 of 4)

Organism: Bos taurus

## Pathways
Phosphatidylethanolamine Biosynthesis PE(22:1(13Z)/22:5(7Z,10Z,13Z,16Z,19Z)) (SMP0082642); Phosphatidylethanolamine Biosynthesis PE(22:1(13Z)/22:6(4Z,7Z,10Z,13Z,16Z,19Z)) (SMP0082643); Phosphatidylethanolamine Biosynthesis PE(22:1(13Z)/24:0) (SMP0082644); Phosphatidylethanolamine Biosynthesis PE(22:1(13Z)/24:1(15Z)) (SMP0082645); Phosphatidylethanolamine Biosynthesis PE(22:2(13Z,16Z)/22:2(13Z,16Z)) (SMP0082646); Phosphatidylethanolamine Biosynthesis PE(22:2(13Z,16Z)/22:4(7Z,10Z,13Z,16Z)) (SMP0082647); Phosphatidylethanolamine Biosynthesis PE(22:2(13Z,16Z)/22:5(4Z,7Z,10Z,13Z,16Z)) (SMP0082648); Phosphatidylethanolamine Biosynthesis PE(22:2(13Z,16Z)/22:5(7Z,10Z,13Z,16Z,19Z)) (SMP0082649); Phosphatidylethanolamine Biosynthesis PE(22:2(13Z,16Z)/22:6(4Z,7Z,10Z,13Z,16Z,19Z)) (SMP0082650); Phosphatidylethanolamine Biosynthesis PE(22:2(13Z,16Z)/24:0) (SMP0082651); Phosphatidylethanolamine Biosynthesis PE(22:2(13Z,16Z)/24:1(15Z)) (SMP0082652); Phosphatidylethanolamine Biosynthesis PE(22:4(7Z,10Z,13Z,16Z)/22:4(7Z,10Z,13Z,16Z)) (SMP0082653); Phosphatidylethanolamine Biosynthesis PE(22:4(7Z,10Z,13Z,16Z)/22:5(4Z,7Z,10Z,13Z,16Z)) (SMP0082654); Phosphatidylethanolamine Biosynthesis PE(22:4(7Z,10Z,13Z,16Z)/22:5(7Z,10Z,13Z,16Z,19Z)) (SMP0082655); Phosphatidylethanolamine Biosynthesis PE(22:4(7Z,10Z,13Z,16Z)/22:6(4Z,7Z,10Z,13Z,16Z,19Z)) (SMP0082656); Phosphatidylethanolamine Biosynthesis PE(22:4(7Z,10Z,13Z,16Z)/24:0) (SMP0082657); Phosphatidylethanolamine Biosynthesis PE(22:4(7Z,10Z,13Z,16Z)/24:1(15Z)) (SMP0082658); Phosphatidylethanolamine Biosynthesis PE(22:5(4Z,7Z,10Z,13Z,16Z)/22:5(4Z,7Z,10Z,13Z,16Z)) (SMP0082659); Phosphatidylethanolamine Biosynthesis PE(22:5(4Z,7Z,10Z,13Z,16Z)/22:5(7Z,10Z,13Z,16Z,19Z)) (SMP0082660); Phosphatidylethanolamine Biosynthesis PE(22:5(4Z,7Z,10Z,13Z,16Z)/22:6(4Z,7Z,10Z,13Z,16Z,19Z)) (SMP0082661); Phosphatidylethanolamine Biosynthesis PE(22:5(4Z,7Z,10Z,13Z,16Z)/24:0) (SMP0082662); Phosphatidylethanolamine Biosynthesis PE(22:5(4Z,7Z,10Z,13Z,16Z)/24:1(15Z)) (SMP0082663); Phosphatidylethanolamine Biosynthesis PE(22:5(7Z,10Z,13Z,16Z,19Z)/22:5(7Z,10Z,13Z,16Z,19Z)) (SMP0082664); Phosphatidylethanolamine Biosynthesis PE(22:5(7Z,10Z,13Z,16Z,19Z)/22:6(4Z,7Z,10Z,13Z,16Z,19Z)) (SMP0082665); Phosphatidylethanolamine Biosynthesis PE(22:5(7Z,10Z,13Z,16Z,19Z)/24:0) (SMP0082666); Phosphatidylethanolamine Biosynthesis PE(22:5(7Z,10Z,13Z,16Z,19Z)/24:1(15Z)) (SMP0082667); Phosphatidylethanolamine Biosynthesis PE(22:6(4Z,7Z,10Z,13Z,16Z,19Z)/22:6(4Z,7Z,10Z,13Z,16Z,19Z)) (SMP0082668); Phosphatidylethanolamine Biosynthesis PE(22:6(4Z,7Z,10Z,13Z,16Z,19Z)/24:0) (SMP0082669); Phosphatidylethanolamine Biosynthesis PE(22:6(4Z,7Z,10Z,13Z,16Z,19Z)/24:1(15Z)) (SMP0082670); Phosphatidylethanolamine Biosynthesis PE(24:0/24:0) (SMP0082671); Phosphatidylethanolamine Biosynthesis PE(24:0/24:1(15Z)) (SMP0082672); Phosphatidylethanolamine Biosynthesis PE(24:1(15Z)/24:1(15Z)) (SMP0082673); Phosphatidylethanolamine from ethanolamine: step 2/3; Phospholipid Biosynthesis (SMP0087228); Phospholipid metabolism